Pathway figure: The unfolded protein response (UPR) and its connection to cell death
Paper: Proteostasis in the Endoplasmic Reticulum: Road to Cure. Su Min Nam, et al. Cancers (Basel). 2019 Nov;11(11):1793. PMC6895847, Figure 2
Possible Homo sapiens genes, matched automatically to the figure's text: FADD, TRAF2, EIF2A, ATF4

Caption: The unfolded protein response (UPR) and its connection to cell death. Under severe endoplasmic reticulum (ER) stress, sustained protein kinase RNA (PKR)-like ER kinase (PERK) activation is required for the transition from protective to pro-apoptotic UPR function. Cell-surface binding immunoglobulin protein (BiP) forms a complex with Kringle 5, enhancing caspase-7-mediated cell death. In addition, extracellular prostate apoptosis response-4 (Par-4) binds to cell-surface BiP, thereby leading to apoptosis via activation of Fas-associated protein with death domain (FADD)/caspase-8/caspase-3 pathway. Upregulated CCAAT/enhancer-binding protein (C/EBP) homologous protein (CHOP) regulates the expression of pro-apoptotic and pro-survival genes, thereby leading to cell death. CHOP also mediates cell death via the upregulation of the expression of ER oxidoreductin 1 (ERO1α) and growth arrest and DNA damage-inducible protein (GADD34). As a molecular scaffold, inositol-requiring protein 1 (IRE1) is responsible for the recruitment of an E3 ubiquitin ligase, tumor necrosis factor (TNF) receptor-associated receptor 2 (TRAF2), and for the activation of mitogen-activated protein kinase (MAPK) signaling pathways, triggering cell death. In addition, regulated IRE1-dependent decay (RIDD)-mediated cleavage of miRNAs and mRNAs induces cell death.
